L-tryptophan biosynthesis in Cupriavidus metallidurans (strain ATCC 43123 / DSM 2839 / NBRC 102507 / CH34) (Ralstonia metallidurans)

Class: Amino-acid biosynthesis

Sub-pathway: L-tryptophan from chorismate
Step 2 of 5: Anthranilate phosphoribosyltransferase, gene trpD (Rmet_3180), UniProt Q1LIH4, EC 2.4.2.18
  N-(5-phospho-beta-D-ribosyl)anthranilate + diphosphate = 5-phospho-alpha-D-ribose 1-diphosphate + anthranilate [RHEA:11768]
  Cofactors: Mg(2+)
  Function: Catalyzes the transfer of the phosphoribosyl group of 5-phosphorylribose-1-pyrophosphate (PRPP) to anthranilate to yield N-(5'-phosphoribosyl)-anthranilate (PRA).
  Evidence for the pathway: by sequence model
Step 5 of 5: Tryptophan synthase alpha chain, gene trpA (Rmet_2465), UniProt Q1LKI4, EC 4.2.1.20
  (1S,2R)-1-C-(indol-3-yl)glycerol 3-phosphate + L-serine = D-glyceraldehyde 3-phosphate + L-tryptophan + H2O [RHEA:10532]
  Function: The alpha subunit is responsible for the aldol cleavage of indoleglycerol phosphate to indole and glyceraldehyde 3-phosphate.
  Evidence for the pathway: by sequence model
